MalI regulon
Citrobacter koseri ATCC BAA-895, RegPrecise 3

Biological process: Maltose utilization
Regulator family: LacI
Regulator locus tag: CKO_01626
Regulog: MalI - Enterobacteriales
Regulator type: Transcription factor
Regulation mode: repressor
Size: 3 genes in 2 operons
Method: comparative genomics reconstruction; positions are relative to the first gene's start codon

Regulated operons:
- malX-malY. Sites: CAGATAAAACGTTTTATCAA at -148 (score 7); TAGGTAAAACGTTTTATCTT at -69 (score 6.9). Genes: malX (CKO_01628): PTS system, maltose and glucose-specific IIC component (EC 2.7.1.69) / PTS system, maltose and glucose-specific IIB component (EC 2.7.1.69); malY (CKO_01629): Cystathionine beta-lyase (EC 4.4.1.8) / Maltose regulon modulator.
- malI. Sites: CAGCATAAACGTTTTACCCA at -248 (score 4.8); AAGATAAAACGTTTTACCTA at -127 (score 6.7); TTGATAAAACGTTTTATCTG at -48 (score 6.1). Genes: malI (CKO_01626): Maltose regulon regulatory protein MalI.
